Protein: CENPE (centromere protein E)
Species: Homo sapiens
Database: PhosphoSitePlus regulatory sites
Protein type: Microtubule-binding; Motor
UniProt: Q02224

Modified sites with a known effect (6):
- S2639 phosphorylation: QDPVPKEsPKSCFFD | function: molecular association, regulation | protein binding: PRC1 (disrupted) | PMID 37592895
- S2647 phosphorylation: PKSCFFDsRSKSLPS | function: molecular association, regulation | protein binding: PRC1 (disrupted) | PMID 37592895
- S2649 phosphorylation: SCFFDSRsKSLPSPH | function: molecular association, regulation | protein binding: PRC1 (disrupted) | PMID 37592895
- S2651 phosphorylation: FFDSRSKsLPSPHPV | function: molecular association, regulation | protein binding: PRC1 (disrupted) | PMID 37592895
- S2654 phosphorylation: SRSKSLPsPHPVRYF | function: molecular association, regulation | protein binding: PRC1 (disrupted) | PMID 37592895
- S2664 phosphorylation: PVRYFDNsSLGLCPE | function: molecular association, regulation | protein binding: PRC1 (disrupted) | PMID 37592895
